MNXR157769: Glycogen synthase (linear extension of glycogen polymer)

Reaction: Amylose + ADP-alpha-D-glucose = ADP + 1,4-alpha-D-glucan
Not balanced or not checked.
Compounds:
- Amylose (MNXM1092566; biggM:amylose)
- ADP-alpha-D-glucose (MNXM1105977; chebi:57498), C16H23N5O15P2, charge -2, SMILES NC1=NC=NC2=C1N=CN2[C@@H]1O[C@H](COP(=O)([O-])OP(=O)([O-])O[C@H]2O[C@H](CO)[C@@H](O)[C@H](O)[C@H]2O)[C@@H](O)[C@H]1O
- ADP (MNXM40333; chebi:456216), C10H12N5O10P2, charge -3, SMILES NC1=NC=NC2=C1N=CN2[C@@H]1O[C@H](COP(=O)([O-])OP(=O)([O-])[O-])[C@@H](O)[C@H]1O
- 1,4-alpha-D-glucan (MNXM733515; biggM:14glucan), C36H62O31, charge 0, SMILES OCC1OC(OC2C(CO)OC(OC3C(CO)OC(OC4C(CO)OC(OC5C(CO)OC(OC6C(CO)OC(O)C(O)C6O)C(O)C5O)C(O)C4O)C(O)C3O)C(O)C2O)C(O)C(O)C1O

The same reaction in each source database:
- BiGG GLCS3 (Glycogen synthase (linear extension of glycogen polymer)): 1,4-alpha-D-glucan + ADP C10H12N5O10P2 + H+ = ADPglucose C16H23N5O15P2 + Amylose
